Ubiquinone biosynthesis in Sclerotinia sclerotiorum (strain ATCC 18683 / 1980 / Ss-1) (White mold) (Whetzelinia sclerotiorum)

Class: Cofactor biosynthesis

Member: Ubiquinone biosynthesis protein coq4, mitochondrial, gene coq4, UniProt A7F6D9, EC 4.1.1.130
  a 4-hydroxy-3-methoxy-5-(all-trans-polyprenyl)benzoate + H(+) = a 2-methoxy-6-(all-trans-polyprenyl)phenol + CO2 [RHEA:81179]
  Cofactors: Zn(2+)
  Location: Mitochondrion inner membrane; Peripheral membrane protein; Matrix side
  Evidence for the pathway: by sequence model
